Relations of Homo sapiens TTTY23B in Comparative Toxicogenomics Database, through Pathway Commons

TTTY23B is affected by benzo[a]pyrene [PMID 27901495]; valproic acid [PMID 29154799].